Organism: Streptococcus thermophilus (strain ATCC BAA-491 / LMD-9)

Member: Lipoprotein signal peptidase, gene lspA (STER_0553), UniProt Q03LU4, EC 3.4.23.36
  Release of signal peptides from bacterial membrane prolipoproteins. Hydrolyzes -Xaa-Yaa-Zaa-|-(S,diacylglyceryl)Cys-, in which Xaa is hydrophobic (preferably Leu), and Yaa (Ala or Ser) and Zaa (Gly or Ala) have small, neutral side chains.
  Location: Cell membrane; Multi-pass membrane protein
  Evidence for the pathway: by sequence model

Pathway: lipoprotein biosynthesis (signal peptide cleavage) (protein modification) in Streptococcus thermophilus (strain ATCC BAA-491 / LMD-9).
